DNA polymerase epsilon complex
Organism: Drosophila melanogaster
Complex Portal accession: CPX-2422

Functions as a leading strand polymerase during nuclear DNA synthesis, moving along DNA with the replication fork. The complex also has 3'-5' proofreading exonuclease activity that corrects errors arising during DNA replication

Gene Ontology: epsilon DNA polymerase complex (GO:0008622); DNA-dependent DNA replication (GO:0006261); double-stranded DNA binding (GO:0003690); DNA-directed DNA polymerase activity (GO:0003887); 3'-5'-exodeoxyribonuclease activity (GO:0008296)

Components:
- tetra-mu3-sulfido-tetrairon(1+) (CHEBI:33723), 1 copy
- Chrac-14 (DNA polymerase epsilon subunit 3, UniProt Q9V444)
- PolE1 (DNA polymerase epsilon catalytic subunit 1, UniProt Q9VCN1), 1 copy
- PolE2 (DNA polymerase epsilon subunit 2, UniProt Q9VRQ7)
- PolE4 (DNA polymerase epsilon subunit 4, UniProt Q9W256)

EC: 2.7.7.7
Rhea reactions: RHEA:22508
Evidence: biological system reconstruction evidence based on inference from background scientific knowledge used in manual assertion (ECO:0005547)
References: PMID 31933406